Rab12 (MGI:MGI:894284)
GO-CAM causal activity model. Organism: Mus musculus.

Annotated activities:
- Rab12 acts causally upstream of or within cellular response to type II interferon [PMID 19144319]
Other statements:
- Rab12 (located in phagocytic vesicle) [PMID 19144319]